cueR regulon
Escherichia coli str. K-12 substr. MG1655, Abasy Atlas

Regulator gene: b0487, DNA-binding transcriptional dual regulator CueR

Activated targets (2):
- copA (b0484), Cu+ efflux ATPase: strong evidence
- cueO (b0123), multicopper oxidase with role in copper homeostasis: strong evidence

Repressed targets (5):
- moaE (b0785), molybdopterin synthase large subunit: strong evidence
- moaD (b0784), molybdopterin synthase small subunit: strong evidence
- moaC (b0783), MoaC monomer: strong evidence
- moaB (b0782), MoaB protein: strong evidence
- moaA (b0781), molybdopterin biosynthesis protein A: strong evidence
